MNXR199244: quinol:ferricytochrome-c oxidoreductase

Reaction: Quinone + 2 Ferrocytochrome c = a quinol + 2 Ferricytochrome c
Not balanced or not checked.
Compounds:
- Quinone (MNXM1776; keggC:C15602)
- Ferrocytochrome c (MNXM731957; keggC:C00126), C42H44FeN8O8S2*4, charge 0, SMILES [*]NC(=O)[C@H](CSC(C)C1=C(C)/C2=C/C3=C(C(C)SC[C@H](NC([*])=O)C(=O)N[*])C(C)=C4/C=C5\N=C(/C=C6C(/CCC(=O)O)=C(C)/C(=C/C1=N2)N/6[Fe]N43)C(CCC(=O)O)=C5C)NC([*])=O
- a quinol (MNXM4100; metacycM:Reduced-Quinones), C6H2O2*4, charge 0, SMILES [*]C1=C([*])C(O)=C([*])C([*])=C1O
- Ferricytochrome c (MNXM731952; keggC:C00125), C42H44FeN8O8S2*4, charge 1, SMILES [*]NC(=O)[C@H](CSC(C)C1=C(C)/C2=C/C3=C(C(C)SC[C@H](NC([*])=O)C(=O)N[*])C(C)=C4/C=C5\N=C(/C=C6C(/CCC(=O)O)=C(C)/C(=C/C1=N2)N/6[Fe+]N43)C(CCC(=O)O)=C5C)NC([*])=O
EC numbers: 7.1.1.8 (quinol--cytochrome-c reductase)

The same reaction in each source database:
- KEGG R13224 (quinol:ferricytochrome-c oxidoreductase): Hydroquinone + 2 Ferricytochrome c <=> Quinone + 2 Ferrocytochrome c + 2 H+
